Curated chemical-gene interactions, Comparative Toxicogenomics Database
Organism: Homo sapiens

Interactions in context:
- the compound inhibits the reaction [Acrolein results in increased phosphorylation of BAD protein] (PMID 19596284)
- the compound inhibits the reaction [Acrolein results in increased expression of BIRC2 protein] (PMID 19596284)
- the compound inhibits the reaction [Acrolein results in increased expression of BIRC3 protein] (PMID 19596284)

Compound: Akt-I-1 compound (MeSH C501520)
